6,10-diaza-3(1,3),8(1,4)dibenzena-1,5(1,4)diquinolinacyclodecaphane
Rattus norvegicus, Comparative Toxicogenomics Database, MeSH C110349

6,10-diaza-3(1,3),8(1,4)dibenzena-1,5(1,4)diquinolinacyclodecaphane results in decreased activity of protein:
- Kcnn2 (PMID 10696100)
